CDP-N-methylethanolamine (cpd02200) in ModelSEED biochemistry

formula C12H21N4O11P2, charge -1, mass 459.0; SMILES C[NH2+]CCOP(=O)([O-])OP(=O)([O-])OC[C@H]1O[C@@H](n2ccc(N)nc2=O)[C@H](O)[C@@H]1O; InChIKey RSPRLQAZJOAGFP-QCNRFFRDSA-M

Synonyms: CDP-N-methylethanolamine anion; cytidine 5'-{3-[2-(methylazaniumyl)ethyl] diphosphate}

KEGG C03486; MetaCyc CDP-N-METHYLETHANOLAMIN; ChEBI 57547

Formed in:
- CTP + H+ + N-Methylethanolamine phosphate <=> PPi + CDP-N-methylethanolamine (rxn02421, EC 2.7.7.57)
Consumed in:
- CDP-N-methylethanolamine + 1,2-Diacyl-sn-glycerol <=> CMP + H+ + CPD-405 (rxn26756, EC 2.7.8.-)
- CDP-N-methylethanolamine + 1,2-Diacyl-sn-glycerol <=> CMP + H+ + Phosphatidyl-N-methylethanolamine (rxn32652, EC 2.7.8.-)
- CDP-N-methylethanolamine + a 1,2-diacyl-sn-glycerol <=> CMP + H+ + 1,2-diacyl-sn-glycero-3-phospho-N-methylethanolamine (rxn50238)